Type: synthetic organic

Targets:
- lysine demethylase 5A [KDM5A] (inhibitor, inhibition; pIC50 5.2; human; PMID 23408432)
- lysine demethylase 5B [KDM5B] (inhibitor, inhibition; pIC50 5.5; human; PMID 23408432)
- lysine demethylase 5C [KDM5C] (inhibitor, inhibition; pIC50 5.3; human; PMID 23408432)

Ligand: PBIT